Organism: Vibrio cholerae serotype O1 (strain ATCC 39541 / Classical Ogawa 395 / O395)

Member: 7-cyano-7-deazaguanine synthase, gene queC (VC0395_A0980), UniProt A5F8G4, EC 6.3.4.20
  7-carboxy-7-carbaguanine + NH4(+) + 2 ATP => 7-cyano-7-carbaguanine + 2 AMP + 2 diphosphate + 2 H(+) [RHEA:27982]
  7-carboxy-7-carbaguanine + ATP + H(+) => 7-carboxyadenylyl-7-carbaguanine + diphosphate [RHEA:85175]
  7-carboxyadenylyl-7-carbaguanine + NH4(+) => 7-amido-7-carbaguanine + AMP + 2 H(+) [RHEA:85179]
  7-amido-7-carbaguanine + ATP => 7-iminomethyladenylyl-7-carbaguanine + diphosphate [RHEA:85183]
  7-iminomethyladenylyl-7-carbaguanine => 7-cyano-7-carbaguanine + AMP + H(+) [RHEA:85187]
  Cofactors: Zn(2+)
  Function: Catalyzes the ATP-dependent conversion of 7-carboxy-7-deazaguanine (CDG) to 7-cyano-7-deazaguanine (preQ(0)).
  Evidence for the pathway: by sequence model

Pathway: 7-cyano-7-deazaguanine biosynthesis (purine metabolism) in Vibrio cholerae serotype O1 (strain ATCC 39541 / Classical Ogawa 395 / O395).
